AMP-activated protein kinase signaling
Homo sapiens pathway, WikiPathways WP1403
Classified as: signaling pathway; ATP biosynthetic pathway; adenosine monophosphate-activated protein kinase (AMPK) signaling pathway

AMPK signaling pathway, a fuel sensor and regulator, promotes ATP-producing and inhibits ATP-consuming pathways in various tissues. AMPK is a heterotrimer composed of alpha-catalytic and beta and gamma-regulatory subunits. Humans and rodents have two alpha and beta and three gamma isoforms; some genes are subject to alternative splicing increasing the range of possible heterotrimer combinations. Cellular stresses that inhibit ATP production or increase its consumption change the AMP:ATP ratio and activate the pathway. AMPK activation by AMP is not completely understood; the current model states that binding of AMP to the gamma subunit leads to conformational changes that allosterically activate AMPK and render phosphorylated-Thr172 unavailable for inhibitory dephosphorylation. ATP antagonizes the effect of AMP; both AMP and ATP bind in a mutually exclusive manner to the Bateman (CBS) domains of the gamma subunit. The upstream kinase, known as Lkb1, is a complex of one catalytic and two regulatory subunits; Lkb1 is believed to be 'constitutively active'. In certain cell types, Thr172 can be phosphorylated by calmodulin-dependent protein kinase kinases (CAmKK), in turn activated by calcium. A well known role of AMPK is in the regulation of lipid metabolism; it stimulates fatty acids oxidation and inhibits their synthesis. Phosphorylation by AMPK inhibits acetyl-CoA carboxylase (ACC) and results in reduced levels of malonyl-CoA product. Malonyl CoA is a substrate in the de novo synthesis of fatty acids and fatty acids elongation. Importantly, it is also an inhibitor of the carnitine palmitoyl transferase I, required for the transfer of primed cytosolic fatty acids into the mitochondrion where they can undergo degradative beta-oxidation. AMPK inhibits mTOR signaling pathway by activating Tsc2 and downstream of Tsc2 by inhibiting Raptor component of mTOR complex 1 [note that this effect is opposite to Tsc2 phosphorylation and inactivation by PI3K-Akt signaling downstream of insulin]. AMPK is also involved in promoting glucose uptake and utilization and integrates adipokynes and hormonal signals in both the hypothalamus and the periphery with potential impact on energy expenditure and uptake by molecular mechanisms that remain to be established. Due to its roles in fuel regulation, the AMPK pathway is regarded as a potential therapeutic target for diabetes type II, obesity and metabolic syndrome. As a note, drugs used in the treatment of insulin resistance and diabetes can activate AMPK.

AMP-activated protein kinase (AMPK) plays a key role as a master regulator of cellular energy homeostasis. The kinase is activated in response to stresses that deplete cellular ATP supplies such as low glucose, hypoxia, ischemia and heat shock. It exists as a heterotrimeric complex composed of a catalytic α subunit and regulatory β and γ subunits. Binding of AMP to the γ subunit allosterically activates the complex, making it a more attractive substrate for its major upstream AMPK kinase, LKB1. Several studies indicate that signaling through adiponectin, leptin and CAMKKβ may also be important in activating AMPK.

As a cellular energy sensor responding to low ATP levels, AMPK activation positively regulates signaling pathways that replenish cellular ATP supplies. For example, activation of AMPK enhances both the transcription and translocation of GLUT4, resulting in an increase in insulin-stimulated glucose uptake. In addition, it also stimulates catabolic processes such as fatty acid oxidation and glycolysis via inhibition of ACC and activation of PFK2. AMPK negatively regulates several proteins central to ATP consuming processes such as TORC2, glycogen synthase, SREBP-1 and TSC2, resulting in the downregulation or inhibition of gluconeogenesis, glycogen, lipid and protein synthesis. Due to its role as a central regulator of both lipid and glucose metabolism, AMPK is considered to be a key therapeutic target for the treatment of obesity, type II diabetes mellitus, and cancer.

Proteins on this pathway have targeted assays available via the CPTAC Assay Portal.

Steps of the pathway (the order is not curated; it follows the arrows of the diagram):
1. Low glucose, hypoxia, ischemia, heat shock -> / (ATP:AMP complex)
2. / (ATP:AMP complex) -> AMPKy3 (PRKAG3):AMPKa1 (PRKAA1):AMPKy2 (PRKAG2):AMPKy1 (PRKAG1):AMPKb2 (PRKAB2):AMPKb1 (PRKAB1):AMPKa2 (PRKAA2) complex
3. AMPKy3 (PRKAG3):AMPKa1 (PRKAA1):AMPKy2 (PRKAG2):AMPKy1 (PRKAG1):AMPKb2 (PRKAB2):AMPKb1 (PRKAB1):AMPKa2 (PRKAA2) complex -> (TSC2, TSC1) (PMID 14651849, 15661536)
4. AMPKy3 (PRKAG3):AMPKa1 (PRKAA1):AMPKy2 (PRKAG2):AMPKy1 (PRKAG1):AMPKb2 (PRKAB2):AMPKb1 (PRKAB1):AMPKa2 (PRKAA2) complex -> GEF (SLC2A4RG) + MEF2B (BORCS8) (PMID 16105857, 19596898)
5. AMPKy3 (PRKAG3):AMPKa1 (PRKAA1):AMPKy2 (PRKAG2):AMPKy1 (PRKAG1):AMPKb2 (PRKAB2):AMPKb1 (PRKAB1):AMPKa2 (PRKAA2) complex -| Raptor (RPTOR) (PMID 19245654)
6. AMPKy3 (PRKAG3):AMPKa1 (PRKAA1):AMPKy2 (PRKAG2):AMPKy1 (PRKAG1):AMPKb2 (PRKAB2):AMPKb1 (PRKAB1):AMPKa2 (PRKAA2) complex -| PI3K (III) (PIK3C3) (PMID 18328803)
7. AMPKy3 (PRKAG3):AMPKa1 (PRKAA1):AMPKy2 (PRKAG2):AMPKy1 (PRKAG1):AMPKb2 (PRKAB2):AMPKb1 (PRKAB1):AMPKa2 (PRKAA2) complex -> eEF2K
8. AMPKy3 (PRKAG3):AMPKa1 (PRKAA1):AMPKy2 (PRKAG2):AMPKy1 (PRKAG1):AMPKb2 (PRKAB2):AMPKb1 (PRKAB1):AMPKa2 (PRKAA2) complex -| (GYS1 (muscle), GYS2 (liver)) (PMID 2567185, 12502487)
9. AMPKy3 (PRKAG3):AMPKa1 (PRKAA1):AMPKy2 (PRKAG2):AMPKy1 (PRKAG1):AMPKb2 (PRKAB2):AMPKb1 (PRKAB1):AMPKa2 (PRKAA2) complex -| HuR (ELAVL1)
10. AMPKy3 (PRKAG3):AMPKa1 (PRKAA1):AMPKy2 (PRKAG2):AMPKy1 (PRKAG1):AMPKb2 (PRKAB2):AMPKb1 (PRKAB1):AMPKa2 (PRKAA2) complex -> TP53
11. AMPKy3 (PRKAG3):AMPKa1 (PRKAA1):AMPKy2 (PRKAG2):AMPKy1 (PRKAG1):AMPKb2 (PRKAB2):AMPKb1 (PRKAB1):AMPKa2 (PRKAA2) complex -> PFK2 (PFKFB3) (PMID 11069105, 12392881)
12. AMPKy3 (PRKAG3):AMPKa1 (PRKAA1):AMPKy2 (PRKAG2):AMPKy1 (PRKAG1):AMPKb2 (PRKAB2):AMPKb1 (PRKAB1):AMPKa2 (PRKAA2) complex -| Torc2 (CRTC2) (PMID 16479585, 19098422)
13. AMPKy3 (PRKAG3):AMPKa1 (PRKAA1):AMPKy2 (PRKAG2):AMPKy1 (PRKAG1):AMPKb2 (PRKAB2):AMPKb1 (PRKAB1):AMPKa2 (PRKAA2) complex -| HMG CoA reductase (HMGCR)
14. AMPKy3 (PRKAG3):AMPKa1 (PRKAA1):AMPKy2 (PRKAG2):AMPKy1 (PRKAG1):AMPKb2 (PRKAB2):AMPKb1 (PRKAB1):AMPKa2 (PRKAA2) complex -| HSL (LIPE)
15. AMPKy3 (PRKAG3):AMPKa1 (PRKAA1):AMPKy2 (PRKAG2):AMPKy1 (PRKAG1):AMPKb2 (PRKAB2):AMPKb1 (PRKAB1):AMPKa2 (PRKAA2) complex -| (ACC1 (ACACA), ACC2 (ACACB))
16. AMPKy3 (PRKAG3):AMPKa1 (PRKAA1):AMPKy2 (PRKAG2):AMPKy1 (PRKAG1):AMPKb2 (PRKAB2):AMPKb1 (PRKAB1):AMPKa2 (PRKAA2) complex -| SREBP1 (SREBF1)
17. AMPKy3 (PRKAG3):AMPKa1 (PRKAA1):AMPKy2 (PRKAG2):AMPKy1 (PRKAG1):AMPKb2 (PRKAB2):AMPKb1 (PRKAB1):AMPKa2 (PRKAA2) complex -| HNF4A (PMID 12740371)
18. (TSC2, TSC1) -| MTOR
19. PI3K (III) (PIK3C3) -> MTOR (dashed line)
20. PI3K (III) (PIK3C3) -> (p70S6Ka (RPS6KB1), p70S6Kb (RPS6KB2)) (dashed line)
21. (p70S6Ka (RPS6KB1), p70S6Kb (RPS6KB2)) -> [Protein synthesis]
22. eEF2K -| eEF2
23. (GYS1 (muscle), GYS2 (liver)) -> [Glycogen synthesis]
24. HuR (ELAVL1) -> (Cyclin A2 (CCNA2), Cyclin A1 (CCNA1))
25. HuR (ELAVL1) -> p21 (CDKN1A)
26. HuR (ELAVL1) -> CCNB1
27. PFK2 (PFKFB3) -> [Glycolysis]
28. Torc2 (CRTC2) -> PGC-1 (PPARGC1B) (PMID 16364253)
29. PGC-1 (PPARGC1B) -> [Gluconeogenesis]
30. HMG CoA reductase (HMGCR) -> [Sterol / isoprenoid synthesis]
31. HSL (LIPE) -> [Lipolysis]
32. (ACC1 (ACACA), ACC2 (ACACB)) -> Malonyl-CoA
33. Malonyl-CoA -| (CPT1B (muscle), CPT1A (liver), CPT1C (brain))
34. (CPT1B (muscle), CPT1A (liver), CPT1C (brain)) -> [Fatty acid oxidation]
35. SREBP1 (SREBF1) -> FA Synthase (FASN)
36. FA Synthase (FASN) -> [Hepatic fatty acid and VLDL synthesis]
37. HNF4A -> [Hepatic fatty acid and VLDL synthesis]
38. Adiponectin (ADIPOQ) -> AMPKy3 (PRKAG3):AMPKa1 (PRKAA1):AMPKy2 (PRKAG2):AMPKy1 (PRKAG1):AMPKb2 (PRKAB2):AMPKb1 (PRKAB1):AMPKa2 (PRKAA2) complex (with (ADIPOR2, ADIPOR1))
39. LEP -> Brain
40. LEP -> AMPKy3 (PRKAG3):AMPKa1 (PRKAA1):AMPKy2 (PRKAG2):AMPKy1 (PRKAG1):AMPKb2 (PRKAB2):AMPKb1 (PRKAB1):AMPKa2 (PRKAA2) complex (with LEPR)
41. Brain -> (ADRA1B, ADRA1A)
42. Glucose <-> GLUT4 (SLC2A4) [vesicle] (with GLUT4 (SLC2A4); promoted by AMPKy3 (PRKAG3):AMPKa1 (PRKAA1):AMPKy2 (PRKAG2):AMPKy1 (PRKAG1):AMPKb2 (PRKAB2):AMPKb1 (PRKAB1):AMPKa2 (PRKAA2) complex; dashed line)
43. Insulin (INS-IGF2) -> p55-y (PIK3R3):p85-a (PIK3R1):p110-b (PIK3CB):p110-a (PIK3CA):p110-y (PIK3CG):p110-d (PIK3CD):p85-b (PIK3R2) complex (with INSR)
44. p55-y (PIK3R3):p85-a (PIK3R1):p110-b (PIK3CB):p110-a (PIK3CA):p110-y (PIK3CG):p110-d (PIK3CD):p85-b (PIK3R2) complex -> Akt1
45. Metformin -> / (ATP:AMP complex)
46. PLCB1 (LOC105372522) -> Calcium
47. Calcium -> (CAMKK2, CAMKK1)
48. (CAMKK2, CAMKK1) -> AMPKy3 (PRKAG3):AMPKa1 (PRKAA1):AMPKy2 (PRKAG2):AMPKy1 (PRKAG1):AMPKb2 (PRKAB2):AMPKb1 (PRKAB1):AMPKa2 (PRKAA2) complex
49. STRADA:STRADB:LKB1 (STK11):MO25 (CAB39) complex -> AMPKy3 (PRKAG3):AMPKa1 (PRKAA1):AMPKy2 (PRKAG2):AMPKy1 (PRKAG1):AMPKb2 (PRKAB2):AMPKb1 (PRKAB1):AMPKa2 (PRKAA2) complex
50. cAMP -> (PRKACB, PRKACG)
51. (PRKACB, PRKACG) -> AMPKy3 (PRKAG3):AMPKa1 (PRKAA1):AMPKy2 (PRKAG2):AMPKy1 (PRKAG1):AMPKb2 (PRKAB2):AMPKb1 (PRKAB1):AMPKa2 (PRKAA2) complex
52. (Akt2, Akt1) -| AMPKy3 (PRKAG3):AMPKa1 (PRKAA1):AMPKy2 (PRKAG2):AMPKy1 (PRKAG1):AMPKb2 (PRKAB2):AMPKb1 (PRKAB1):AMPKa2 (PRKAA2) complex (PMID 16027121)
53. (Akt2, Akt1) -> MTOR:Raptor (RPTOR) complex
54. MTOR:Raptor (RPTOR) complex -> (p70S6Ka (RPS6KB1), p70S6Kb (RPS6KB2))
55. MTOR:Raptor (RPTOR) complex -| 4E-BP1 (EIF4EBP1) (PMID 9472019)
56. 4E-BP1 (EIF4EBP1) -| [Protein synthesis]
57. (MEF2B (BORCS8), GEF (SLC2A4RG)) drives transcription or translation of GLUT4 (SLC2A4)

Gene products (68): TP53, HMGCR, ADRA1B, INS-IGF2, ELAVL1, CCNA2, CCNA1, CDKN1A, CCNB1, ADRA1A, AKT2, PIK3R3, CAMKK2, ADIPOR2, RPS6KB1, EIF4EBP1, PRKAG3, GYS1, TSC2, PRKAA1, AKT1, ACACA, LEP, SREBF1, INSR, PIK3C3, PRKAG2, MTOR, PRKAG1, PIK3R1, STRADA, PRKAB2, TSC1, PIK3CB, PIK3CA, STRADB, ADIPOR1, PPARGC1B, LIPE, PRKAB1, LOC105372522, BORCS8, EEF2K, CPT1B, SLC2A4, FASN, RPS6KB2, CPT1A, CRTC2, HNF4A, LEPR, PFKFB3, PIK3CG, SLC2A4RG, GYS2, CAMKK1, STK11, EEF2, CAB39, CPT1C, PRKACB, PIK3CD, PRKAA2, RPTOR, PIK3R2, ADIPOQ, PRKACG, ACACB

Small molecules: Metformin, Glucose, cAMP, ATP, Calcium, AMP, Malonyl-CoA

Linked pathways: Glycogen synthesis; Hepatic fatty acid and VLDL synthesis; Sterol / isoprenoid synthesis; Glycolysis; Lipolysis; Protein synthesis; Gluconeogenesis; Fatty acid oxidation
Diagram labels: PI3 kinase; GLUT4 vesicle; AMP kinase
References:
- Murgia M et al. (2009) Multiple signalling pathways redundantly control glucose transporter GLUT4 gene transcription in skeletal muscle. J Physiol. PMID 19596898
- Findlay GM et al. (2005) TSC1-2 tumour suppressor and regulation of mTOR signalling: linking cell growth and proliferation? Curr Opin Genet Dev. PMID 15661536
- Carling D et al. (1989) The substrate and sequence specificity of the AMP-activated protein kinase. Phosphorylation of glycogen synthase and phosphorylase kinase. Biochim Biophys Acta. PMID 2567185
- Hahn-Windgassen A et al. (2005) Akt activates the mammalian target of rapamycin by regulating cellular ATP level and AMPK activity. J Biol Chem. PMID 16027121
- Viana R et al. (2008) Role of AMP-activated protein kinase in autophagy and proteasome function. Biochem Biophys Res Commun. PMID 18328803
- Inoki K et al. (2003) TSC2 mediates cellular energy response to control cell growth and survival. Cell. PMID 14651849
- Holmes BF et al. (2005) Regulation of muscle GLUT4 enhancer factor and myocyte enhancer factor 2 by AMP-activated protein kinase. Am J Physiol Endocrinol Metab. PMID 16105857
- Fu A et al. (2008) Using kinomics to delineate signaling pathways: control of CRTC2/TORC2 by the AMPK family. Cell Cycle. PMID 19098422
- Gingras AC et al. (1998) 4E-BP1, a repressor of mRNA translation, is phosphorylated and inactivated by the Akt(PKB) signaling pathway. Genes Dev. PMID 9472019
- Hue L et al. (2002) Insulin and ischemia stimulate glycolysis by acting on the same targets through different and opposing signaling pathways. J Mol Cell Cardiol. PMID 12392881
- Cheng A et al. (2006) More TORC for the gluconeogenic engine. Bioessays. PMID 16479585
- Hong YH et al. (2003) AMP-activated protein kinase regulates HNF4alpha transcriptional activity by inhibiting dimer formation and decreasing protein stability. J Biol Chem. PMID 12740371
- Shaw RJ (2009) LKB1 and AMP-activated protein kinase control of mTOR signalling and growth. Acta Physiol (Oxf). PMID 19245654
- Marsin AS et al. (2000) Phosphorylation and activation of heart PFK-2 by AMPK has a role in the stimulation of glycolysis during ischaemia. Curr Biol. PMID 11069105
- Lee WJ et al. (2006) AMPK activation increases fatty acid oxidation in skeletal muscle by activating PPARalpha and PGC-1. Biochem Biophys Res Commun. PMID 16364253
- Halse R et al. (2003) Regulation of glycogen synthase by glucose and glycogen: a possible role for AMP-activated protein kinase. Diabetes. PMID 12502487